Ligand: PODXL
Organism: Homo sapiens
Protein name: Podocalyxin

Receptors in cell-cell communication lists:
SELL (L-selectin): listed by CellPhoneDB v5, CellTalkDB, ConnectomeDB2025, ICELLNET v2, LIANA consensus, LRdb, NicheNet v2, OmniPath ligrecextra, Ramilowski 2015, connectomeDB2020, iTALK; Signaling by Podocalyxin-like protein; receptor-receptor; Cell adhesion; secreted ligand; literature supported; PMID 22814396, 9625756
SELE (E-selectin): listed by ConnectomeDB2025; PMID 22814396